MNXR157424: Ferribactin ABC system cytoplasm to periplasm

Reaction: Ferribactin Pputida KT2440 specific [side 1] + H(+) [side 2] + ADP [side 2] + phosphate [side 2] = Ferribactin Pputida KT2440 specific [side 2] + ATP [side 2] + H2O [side 2]
Mass and charge balanced. Transport between compartments.

The same reaction in each source database:
- BiGG FBACabcpp (Ferribactin ABC system cytoplasm to periplasm): ADP C10H12N5O10P2 [cytosol] + H+ [cytosol] + Phosphate [cytosol] + Ferribactin  Pputida KT2440 specific [periplasm] = ATP C10H12N5O13P3 [cytosol] + H2O H2O [cytosol] + Ferribactin  Pputida KT2440 specific [cytosol]
